MNXR191543: undecaprenyl-diphosphooligosaccharide--protein glycotransferase

Reaction: tri-trans,hepta-cis-undecaprenyl diphosphate + H(+) + a [protein]-N4-heptasaccharide-L-asparagine = (N-acetylgalactosaminyl)2-(glucosyl)-(N-acetylgalactosaminyl)3- N,N'-diacetylbacillosaminyl-diphospho-tri-trans,hepta-cis-undecaprenol + L-asparagine residue
Mass and charge balanced.
Compounds:
- tri-trans,hepta-cis-undecaprenyl diphosphate (MNXM1107475; metacycM:CPD-12461), C55H89O7P2, charge -3, SMILES CC(C)=CCC/C(C)=C\CC/C(C)=C\CC/C(C)=C\CC/C(C)=C/CC/C(C)=C/CC/C(C)=C/CC/C(C)=C/CC/C(C)=C/CC/C(C)=C/CC/C(C)=C/COP(=O)([O-])OP(=O)([O-])[O-]
- H(+) (MNXM1; mnx:PROTON), H, charge 1, SMILES [H+]
- a [protein]-N4-heptasaccharide-L-asparagine (MNXM97679; metacycM:Protein-heptasaccharide-L-asn), C60H97N9O36*2, charge 0, SMILES [*]NC(CC(=O)N[C@H]1O[C@H](C)[C@@H](NC(C)=O)[C@H](O[C@H]2O[C@H](CO)[C@H](O[C@H]3O[C@H](CO)[C@H](O[C@@H]4O[C@H](CO)[C@H](O[C@H]5O[C@H](CO)[C@H](O[C@@H]6O[C@H](CO)[C@H](O)[C@H](O)[C@H]6NC(C)=O)[C@H](O)[C@H]5NC(C)=O)[C@H](O[C@@H]5O[C@H](CO)[C@@H](O)[C@H](O)[C@H]5O)[C@H]4NC(C)=O)[C@H](O)[C@H]3NC(C)=O)[C@H](O)[C@H]2NC(C)=O)[C@H]1NC(C)=O)C([*])=O
- (N-acetylgalactosaminyl)2-(glucosyl)-(N-acetylgalactosaminyl)3- N,N'-diacetylbacillosaminyl-diphospho-tri-trans,hepta-cis-undecaprenol (MNXM1368560; metacycM:CPD-14259), C111H181N7O41P2, charge -2, SMILES CC(=O)N[C@H]1[C@@H](O[C@@H]2[C@@H](NC(C)=O)[C@@H](OP(=O)([O-])OP(=O)([O-])OC/C=C(/C)CC/C=C(/C)CC/C=C(/C)CC/C=C(/C)CC/C=C(/C)CC/C=C(/C)CC/C=C(/C)CC/C=C(\C)CC/C=C(\C)CC/C=C(\C)CCC=C(C)C)O[C@H](C)[C@H]2NC(C)=O)O[C@H](CO)[C@H](O[C@H]2O[C@H](CO)[C@H](O[C@@H]3O[C@H](CO)[C@H](O[C@H]4O[C@H](CO)[C@H](O[C@@H]5O[C@H](CO)[C@H](O)[C@H](O)[C@H]5NC(C)=O)[C@H](O)[C@H]4NC(C)=O)[C@H](O[C@@H]4O[C@H](CO)[C@@H](O)[C@H](O)[C@H]4O)[C@H]3NC(C)=O)[C@H](O)[C@H]2NC(C)=O)[C@@H]1O
- L-asparagine residue (MNXM7711; chebi:50347), C4H6N2O2*2, charge 0, SMILES [*]N[C@@H](CC(N)=O)C([*])=O
EC numbers: 2.4.99.19 (undecaprenyl-diphosphooligosaccharide--protein glycotransferase)

The same reaction in each source database:
- MetaCyc RXN-13280: (N-acetylgalactosaminyl)2-(glucosyl)-(N-acetylgalactosaminyl)3- N,N'-diacetylbacillosaminyl-diphospho-tri-trans,hepta-cis-undecaprenol + a [protein]-L-asparagine => a [protein]-N4-heptasaccharide-L-asparagine + tri-trans,hepta-cis-undecaprenyl diphosphate + H+
